Metabolic interactions between astrocytes and neurons
Advances in Astrocyte Computational Models: From Metabolic Reconstructions to Multi-omic Approaches. Janneth González, et al. Front Neuroinform. 2020;14:35. PMC7426703, F1

Metabolic interactions between astrocytes and neurons. Astrocytes, supply neurons with several metabolites, including amino acids like alanine and aspartate, antioxidant molecules like glutathione or lactate which is metabolized by astrocytes from glucose through the glycolytic pathway and exported to the extracellular space and internalized by neurons. Moreover, astrocytes are important in de novo synthesis of neurotransmitters GABA and glutamate, as they express pyruvate carboxylase, and high-affinity excitatory amino acid transporters (EAATs). Finally, astrocytes also recycle the excess of glutamate from the extracellular space, thus preventing neuronal excitotoxicity.
